GTP + UDP = UTP + GDP
Rhea reaction RHEA:79863

Left side:
- GTP [GTP(4−)]: CHEBI:37565; formula C10H12N5O14P3, charge -4; SMILES Nc1nc2c(ncn2[C@@H]2O[C@H](COP(=O)([O-])OP(=O)([O-])OP(=O)([O-])[O-])[C@@H](O)[C@H]2O)c(=O)[nH]1
- UDP [UDP(3−)]: CHEBI:58223; formula C9H11N2O12P2, charge -3; SMILES O=c1ccn([C@@H]2O[C@H](COP(=O)([O-])OP(=O)([O-])[O-])[C@@H](O)[C@H]2O)c(=O)[nH]1
Right side:
- UTP [UTP(4−)]: CHEBI:46398; formula C9H11N2O15P3, charge -4; SMILES O=c1ccn([C@@H]2O[C@H](COP(=O)([O-])OP(=O)([O-])OP(=O)([O-])[O-])[C@@H](O)[C@H]2O)c(=O)[nH]1
- GDP [GDP(3−)]: CHEBI:58189; formula C10H12N5O11P2, charge -3; SMILES Nc1nc2c(ncn2[C@@H]2O[C@H](COP(=O)([O-])OP(=O)([O-])[O-])[C@@H](O)[C@H]2O)c(=O)[nH]1
Reaction SMILES (left to right): NC1=NC2=C(N=CN2[C@@H]2O[C@H](COP(=O)([O-])OP(=O)([O-])OP(=O)([O-])[O-])[C@@H](O)[C@H]2O)C(=O)N1.O=C1C=CN([C@@H]2O[C@H](COP(=O)([O-])OP(=O)([O-])[O-])[C@@H](O)[C@H]2O)C(=O)N1>>O=C1C=CN([C@@H]2O[C@H](COP(=O)([O-])OP(=O)([O-])OP(=O)([O-])[O-])[C@@H](O)[C@H]2O)C(=O)N1.NC1=NC2=C(N=CN2[C@@H]2O[C@H](COP(=O)([O-])OP(=O)([O-])[O-])[C@@H](O)[C@H]2O)C(=O)N1
Status: approved, chemically balanced.
Specific form of: a ribonucleoside 5'-diphosphate + GTP = a ribonucleoside 5'-triphosphate + GDP (RHEA:79879)

Enzymes curated in Swiss-Prot (16 proteins, 10 organisms):
- Homo sapiens (Human): AK1, Adenylate kinase isoenzyme 1 (P00568; experimental; PMID:23416111); AK4, Adenylate kinase 4, mitochondrial (P27144; experimental; PMID:23416111); AK9, Adenylate kinase 9 (Q5TCS8; experimental; PMID:23416111)
- Bos taurus (Bovine): AK1, Adenylate kinase isoenzyme 1 (P00570; by similarity); AK4, Adenylate kinase 4, mitochondrial (Q0VCP1; by similarity)
- Cyprinus carpio (Common carp): ak1, Adenylate kinase isoenzyme 1 (P12115; by similarity)
- Gallus gallus (Chicken): AK1, Adenylate kinase isoenzyme 1 (P05081; by similarity)
- Mesocricetus auratus (Golden hamster): Ak1, Adenylate kinase isoenzyme 1 (P86195; by similarity)
- Mus musculus (Mouse): Ak9, Adenylate kinase 9 (G3UYQ4; by similarity); Ak1, Adenylate kinase isoenzyme 1 (Q9R0Y5; by similarity); Ak4, Adenylate kinase 4, mitochondrial (Q9WUR9; by similarity)
- Oryctolagus cuniculus (Rabbit): AK1, Adenylate kinase isoenzyme 1 (P00569; by similarity)
- Pongo abelii (Sumatran orangutan) (Pongo pygmaeus abelii): AK4, Adenylate kinase 4, mitochondrial (Q5R421; by similarity)
- Rattus norvegicus (Rat): Ak1, Adenylate kinase isoenzyme 1 (P39069; by similarity); Ak4, Adenylate kinase 4, mitochondrial (Q9WUS0; by similarity)
- Sus scrofa (Pig): AK1, Adenylate kinase isoenzyme 1 (P00571; by similarity)

Literature: PMID:23416111
